Tumour necrosis factor receptor 1 (TNFR1) and its signalling pathways
Role of tumour necrosis factor (TNF)-α and TNFRSF1A R92Q mutation in the pathogenesis of TNF receptor-associated periodic syndrome and multiple sclerosis. A Caminero, et al. Clin Exp Immunol. 2011 Dec;166(3):338-345. PMC3232381, Fig. 1

Tumour necrosis factor receptor 1 (TNFR1) and its signalling pathways. TNFR1 has four extracellular cysteine-rich domains (CRDs). Signalling via TNFR1 occurs by TNF-induced recruitment of monomeric membrane-bound TNFR1 molecules to form a homotrimer configuration which, when bound to ligand, causes a three-dimensional conformational change in the extracellular domain that is then transduced intracellularly to activate signalling pathways. The cytoplasmic tail of TNFR1 contains a TNF receptor type 1-associated death domain (TRADD) that couples this receptor to one of two distinct signalling pathways. The default pathway activates nuclear factor kappa-B (NF-κB) and other non-apoptotic pathways (not shown). This is mediated by the formation of complex I, comprising TNFR1 and NF-kB activating signalling components such as receptor interacting protein (RIP) and TNF receptor-associated factor 2 (TRAF2). Formation of complex I is transient and TNFR1 can be internalized after TNF binding leading to dissociation of the TRADD/TRAF2/RIP complex and association of FADD, recruitment of pro-caspase 8 and formation of complex II, which then recruits the apoptotic machinery. If NF-kB activation triggered by complex I is successful, cellular FLIPLlevels (see below) are sufficiently elevated to block apoptosis and cells survive. The ovals in the figure represent different activating signalling components. FADD: FAS-associated death domain. FLIPL: FLICE-like inhibitory protein long, the long form of caspase 8 inhibitor.

Text mining of the figure suggests these Homo sapiens genes: TRADD, TRAF2, FADD
